# Slc9a1 (solute carrier family 9 member A1)

Organism: Rattus norvegicus
Source: PhosphoSitePlus regulatory sites

Modified sites with a known effect (5):
- Y561 phosphorylation: LNRFNKKyVKKCLIA | function: activity, inhibited | PMID 33585583
- S652 phosphorylation: KTRQRLRsYNRHTLV | domain NEXCaM_BD | function: activity, induced | process: cytoskeletal reorganization; cell growth, altered | PMID 19622752
- S707 phosphorylation: MSRARIGsDPLAYEP | process: apoptosis, induced | PMID 16717153
- S775 phosphorylation: MIRSKEPsSPGTDDV | function: activity, induced | PMID 19542484
- S776 phosphorylation: IRSKEPSsPGTDDVF | function: activity, induced | PMID 19542484

Protein type: Membrane protein, integral; Membrane protein, multi-pass; Motility/polarity/chemotaxis; Transporter; Transporter, SLC family
UniProt: P26431
